LYST
Organism: Homo sapiens
Identifier: Q99698
Protein name: Lysosomal-trafficking regulator

Regulation collected from pathway and interaction resources:
- AR (Androgen receptor) regulates transcription of LYST [HTRIdb; PMID 20610535]
- FOXP3 (Forkhead box protein P3) regulates transcription of LYST [HTRIdb; PMID 20554955]
- Binding partners, no direction known: ATN1 [HPRD, SPIKE; PMID 11984006, 16713569]; CSNK2B [HINT, HPRD, Lit-BM-17, SPIKE; PMID 11984006, 35271311, 16713569]; HGS [HPRD, Lit-BM-17, SPIKE; PMID 11984006, 16713569]; YWHAQ [HPRD, SPIKE; PMID 11984006, 16713569]

Intercellular roles and location: intracellular